PAPSS2 (Homo sapiens): relations recorded in Comparative Toxicogenomics Database
Pathway Commons computed the links between genes from records about chemicals. Many just mean that two genes share a chemical or a treatment in the cited papers.

PAPSS2 has its expression controlled by EGF [PMID 24758408]; ESR2 [PMID 20404318]; NOG [PMID 27188386]; TGFB1 [PMID 30165855].
PAPSS2 has its state changed by AQP7 [PMID 11972053, 32406909]; AQP9 [PMID 11972053, 19341753, 32406909]; AS3MT [PMID 28537708, 32406909]; CTSL [PMID 23968587, 32406909]; GSTO1 [PMID 16930657, 32406909]; PNP [PMID 12928150, 19248796, 32406909]; SLCO1B1 [PMID 16479312, 32406909].
PAPSS2 is affected by 17beta-estradiol [PMID 14699072, 19619570, 20404318, 20660070, 24758408, 30165855 and 1 more]; 2,2',4,4'-Tetrabromodiphenyl ether [PMID 31675489]; 2,3,7,8-tetrachlorodibenzodioxine [PMID 19619570, 19933214, 22496397, 32109520]; 2,4-dibromophenyl 2,4,6-tribromophenyl ether [PMID 31675489]; 3,3',5,5'-tetrabromobisphenol A [PMID 31675489]; 4-\{[(5,5,8,8-tetramethyl-5,6,7,8-tetrahydronaphthalen-2-yl)carbonyl]amino\}benzoic acid [PMID 16982809]; 4-octylphenol [PMID 16223563]; 8-Br-cAMP [PMID 22079614]; Arsenic Trioxide [PMID 22521957]; Bisphenol B [PMID 34186270]; Copper [PMID 20971185]; Diisodecyl phthalate [PMID 16223563]; Enterolactone [PMID 19167446]; N(alpha)-methyl-L-tryptophan [PMID 31054353]; Rosiglitazone [PMID 16982809]; aflatoxin B1 [PMID 19770486, 22100608, 27153756]; all-trans-retinoic acid [PMID 23830798]; arsenite(3-) [PMID 32406909]; avobenzone [PMID 31016361]; benzene [PMID 19162166]; benzo[a]pyrene [PMID 19770486, 27901495, 32234424]; benzo[a]pyrene diol epoxide I [PMID 20018196]; bis(2-ethylhexyl) phthalate [PMID 16223563]; bisphenol A [PMID 30816183, 30951980, 31601247, 31715268, 32528016]; butane-2,3-dione [PMID 30710127].
PAPSS2 is affected by cadmium dichloride [PMID 25993096, 26472689]; cetrorelix [PMID 18160741]; coumestrol [PMID 19167446]; cyclosporin A [PMID 27989131]; decabromodiphenyl ether [PMID 31675489]; desogestrel [PMID 18160741]; dorsomorphin [PMID 27188386]; fulvestrant [PMID 31601247]; genistein [PMID 22228119]; glycidyl methacrylate [PMID 36641056]; ivermectin [PMID 32959892]; methyltestosterone [PMID 27344345]; nickel atom [PMID 24768652, 25583101]; paracetamol [PMID 21420995, 29246445]; pentane-2,3-dione [PMID 30710127]; pesticide [PMID 28396702]; phenylmercury acetate [PMID 27188386]; progesterone [PMID 20660070]; silicon dioxide [PMID 25895662]; sunitinib [PMID 31533062]; tert-butyl hydroperoxide [PMID 15336504]; testosterone enanthate [PMID 18160741]; thapsigargin [PMID 29453283]; trichostatin A [PMID 24935251, 26272509, 27188386]; tris(2-butoxyethyl) phosphate [PMID 29024780].
PAPSS2 is affected by troglitazone [PMID 19140230, 28973697]; tunicamycin [PMID 29453283]; valproic acid [PMID 19101580, 23179753, 25979313, 26272509, 27188386].
PAPSS2 is in a complex with G3BP1.